malyngamide C acetate biosynthetic gene cluster from Okeania hirsuta (MIBiG BGC0001970)

Organism: Okeania hirsuta (NCBI taxon 1458930)
Biosynthetic class: NRPS, Type I; PKS
Locus: MK142792.1, positions 283-68730
Annotation: completeness unknown, quality questionable.

Compounds
- malyngamide C acetate: C26H40ClNO6, 497.2544 Da; SMILES CCCCCCC[C@@H](C/C=C/CCC(=O)NC/C(=C/Cl)/[C@@]12[C@@H](O1)[C@@H](CCC2=O)OC(=O)C)OC; database ids pubchem:49782891

Assembly line
Module Unk01 on AZH23792.1 (NRPS type1): adenylation selecting glycine [Sequence-based prediction; Structure-based inference; Feeding study]

Genes, in cluster order
- AZH23794.1: hypothetical protein
- AZH23804.1: hypothetical protein
- AZH23807.1: MgcA
- AZH23805.1: MgcB
- AZH23809.1: MgcC
- AZH23808.1: MgcD. predicted role: biosynthetic, additional; domain order ACPS
- AZH23815.1: MgcE
- AZH23813.1: MgcF
- AZH23790.1: MgcG. predicted role: biosynthetic; domain order PKS_KS(Trans-AT-KS) - Trans-AT_docking - PKS_AT - oMT - PKS_KR - PKS_PP
- AZH23791.1: MgcH. predicted role: biosynthetic; domain order PKS_KS(Hybrid-KS) - PKS_AT - PKS_KR - PKS_PP
- AZH23789.1: MgcI. predicted role: biosynthetic; domain order PKS_KS(Hybrid-KS) - PKS_AT - PKS_DH2 - PKS_ER - PKS_KR - PKS_PP
- AZH23792.1: MgcJ. predicted role: biosynthetic; domain order Condensation_LCL - AMP-binding - nMT - PCP
- AZH23793.1: MgcK. predicted role: biosynthetic; domain order PKS_KS(Hybrid-KS) - PKS_AT - ACP_beta - ACP_beta
- AZH23816.1: MgcL. predicted role: biosynthetic, additional; domain order PP-binding
- AZH23802.1: MgcM. predicted role: biosynthetic; domain order PKS_KS(Trans-AT-KS)
- AZH23801.1: MgcN. predicted role: biosynthetic; domains Chal_sti_synt_N
- AZH23796.1: MgcO. predicted role: biosynthetic, additional; domain order Hal - ACP_beta
- AZH23806.1: MgcP. predicted role: biosynthetic, additional; domain order ECH
- AZH23787.1: MgcQ. predicted role: biosynthetic; domain order ECH - PKS_KS(Trans-AT-KS) - PKS_AT - PKS_DH2 - cMT - PKS_KR - PKS_PP
- AZH23788.1: MgcR. predicted role: biosynthetic; domain order PKS_KS(Hybrid-KS) - PKS_AT - PKS_DH2 - PKS_ER - PKS_KR - PKS_PP - TD
- AZH23810.1: MgcS
- AZH23798.1: MgcT. predicted role: biosynthetic, additional; domains p450
- AZH23797.1: MgcU. predicted role: biosynthetic, additional; domains p450
- AZH23799.1: MgcV. predicted role: biosynthetic, additional; domain order Condensation_LCL
- AZH23803.1: hypothetical protein
- AZH23811.1: hypothetical protein
- AZH23812.1: hypothetical protein
- AZH23814.1: hypothetical protein
- AZH23800.1: hypothetical protein
- AZH23795.1: hypothetical protein

References: PMID 30444349